Possible Homo sapiens genes, matched automatically to the figure's text: NEDD8, RBX1, UFD1, CUL3, KEAP1, MAF
Possible Mus musculus genes, matched automatically to the figure's text: Nedd8, Rbx1, Ufd1, Cul3, Keap1, Os, Maf, 106821731

Caption: Schematic model of the KEAP1-NRF2 signalling pathway under basal conditions (a), OS (b), and after the recovery of cellular redox homeostasis (c). (a) Under basal conditions NRF2 is sequestered by the KEAP1-NEDD8-CUL3-RBX1 complex in the cytoplasm, transferring ubiquitin (Ub) proteins from E2 ligase to the Neh2 domain in NRF2. In addition, the UBX7-p97-UFD1/NPL4 complex interacts with ubiquitinated NRF2 and NEDD8-CUL3 complex and transfers NRF2 to 26S proteasome for its degradation. (b) OS causes the oxidation of cysteine residues in KEAP1, inducing a conformational change in its structure and preventing NRF2 ubiquitination. NRF2 is therefore stabilized and translocates to the nucleus, where it binds to sMaf proteins activating ARE-driven genes. (c) Upon the recovery of redox homeostasis, KEAP1 translocates into the nucleus and induces NRF2 nuclear export. In the cytosol, NRF2 is ubiquitinated and degraded, and its level returns to be physiologically low
Paper: Impaired antioxidant KEAP1-NRF2 system in amyotrophic lateral sclerosis: NRF2 activation as a potential therapeutic strategy. Silvia Bono, et al. Mol Neurodegener. 2021;16:71. PMC8521937, F4
Pathway figure: Impaired antioxidant KEAP1-NRF2 system in amyotrophic lateral sclerosis: NRF2 activation as a potential therapeutic strategy
